Relations of Homo sapiens MAL in Comparative Toxicogenomics Database, through Pathway Commons
Pathway Commons computed the links between genes from records about chemicals. Many just mean that two genes share a chemical or a treatment in the cited papers.

MAL controls expression of CXCL8 [PMID 21220698].
MAL is affected by 17alpha-ethynylestradiol [PMID 20170705, 26865667]; 17beta-estradiol [PMID 23019147, 23373633]; 5-aza-2'-deoxycytidine [PMID 19208741, 19445022]; Arsenic [PMID 32525701]; N-methyl-4-phenylpyridinium [PMID 24810058]; Tungsten carbide [PMID 20105288]; Zinc deficiency [PMID 15226459]; aldehyde [PMID 25014914]; all-trans-retinoic acid [PMID 23830798]; arsenite(3-) [PMID 23974009]; benzo[a]pyrene [PMID 27901495]; bis(2-ethylhexyl) phthalate [PMID 31163220]; bisphenol A [PMID 20170705]; butanal [PMID 26079696]; cobalt atom [PMID 20105288]; cobalt dichloride [PMID 20105288]; doxorubicin [PMID 29803840]; ethylparaben [PMID 37690743]; genistein [PMID 26865667]; ibuprofen [PMID 17070997]; irinotecan [PMID 15956246]; nickel atom [PMID 12540486, 24768652]; paracetamol [PMID 17093179]; pentanal [PMID 26079696]; propanal [PMID 26079696].
MAL is affected by rofecoxib [PMID 17070997]; sulindac sulfide [PMID 16184548]; tert-butyl hydroperoxide [PMID 15336504]; valproic acid [PMID 25979313]; zinc sulfate [PMID 15226459].
MAL is in a complex with BRD4; POLR2A.